Enzyme class EC 1.8.7.-: Oxidoreductases > Acting on a sulfur group of donors > With an iron-sulfur protein as acceptor

Members:

- EC 1.8.7.1: assimilatory sulfite reductase (ferredoxin). hydrogen sulfide + 6 oxidized [2Fe-2S]-[ferredoxin] + 3 H2O = sulfite + 6 reduced [2Fe-2S]-[ferredoxin] + 7 H(+)
- EC 1.8.7.2: ferredoxin:thioredoxin reductase. [thioredoxin]-disulfide + 2 reduced [2Fe-2S]-[ferredoxin] + 2 H(+) = [thioredoxin]-dithiol + 2 oxidized [2Fe-2S]-[ferredoxin]
- EC 1.8.7.3: ferredoxin:CoB-CoM heterodisulfide reductase. coenzyme B + coenzyme M + 2 oxidized [2Fe-2S]-[ferredoxin] = coenzyme M-coenzyme B heterodisulfide + 2 reduced [2Fe-2S]-[ferredoxin] + 2 H(+)
